Pathway: pyridoxine 5'-phosphate biosynthesis
Organism: Yersinia pestis (strain Pestoides F)

Class: Cofactor biosynthesis

Sub-pathway: pyridoxine 5'-phosphate from D-erythrose 4-phosphate
Step 2 of 5: Erythronate-4-phosphate dehydrogenase, gene pdxB (YPDSF_1997), UniProt A4TM66, EC 1.1.1.290
  4-phospho-D-erythronate + NAD(+) = (R)-3-hydroxy-2-oxo-4-phosphooxybutanoate + NADH + H(+) [RHEA:18829]
  Location: Cytoplasm
  Evidence for the pathway: by sequence model
Step 3 of 5: Phosphoserine aminotransferase, gene serC (YPDSF_2306), UniProt A4TN19, EC 2.6.1.52
  O-phospho-L-serine + 2-oxoglutarate = 3-phosphooxypyruvate + L-glutamate [RHEA:14329]
  4-(phosphooxy)-L-threonine + 2-oxoglutarate = (R)-3-hydroxy-2-oxo-4-phosphooxybutanoate + L-glutamate [RHEA:16573]
  Cofactors: pyridoxal 5'-phosphate
  Location: Cytoplasm
  Function: Catalyzes the reversible conversion of 3-phosphohydroxypyruvate to phosphoserine and of 3-hydroxy-2-oxo-4-phosphonooxybutanoate to phosphohydroxythreonine.
  Evidence for the pathway: by sequence model
